Organism: Escherichia coli K-12 MG1655
Source: RegulonDB 14.5
Location: 3856911-3860116, reverse strand
Promoter sequences: the transcription start is the capital letter

Genes in order:
1. yidK (b3679): putative transporter YidK
2. yidJ (b3678): putative sulfatase/phosphatase YidJ

Transcription units:
- yidK, yidJ. Weak evidence.

Operon: yidKJ
